Transport, golgi in Yarrowia lipolytica CLIB122
Subsystem of OptFlux repository model iYali4, a genome-scale metabolic model of Yarrowia lipolytica CLIB122. It holds 1 reaction and 1 gene.

reaction | equation | compartment | EC | gene rule | PMID
GDP-mannose antiport | GDP-alpha-D-mannose_C16H23N5O16P2 [cytoplasm] + GMP_C10H14N5O8P [Golgi] -> GMP_C10H14N5O8P [cytoplasm] + GDP-alpha-D-mannose_C16H23N5O16P2 [Golgi] | several | - | YALI0F21791g | -